Receptor: Tgfbr1+Acvr2a
Organism: Mus musculus

Ligands in cell-cell communication lists:
Gdf11 (Growth/differentiation factor 11): listed by CellChatDB v2; GDF signalling; secreted signaling; KEGG: mmu04350
Mstn (Growth/differentiation factor 8): listed by CellChatDB v2; MSTN signalling; secreted signaling; KEGG: mmu04060